MNXR158397: HMR 0913

Reaction: beta-D-galactosyl-(1<->1)-sphing-4-enine [side 1] = beta-D-galactosyl-(1<->1)-sphing-4-enine [side 2]
Mass and charge balanced. Transport between compartments.
Compounds:
- beta-D-galactosyl-(1<->1)-sphing-4-enine (MNXM730888; chebi:57934), C24H48NO7, charge 1, SMILES CCCCCCCCCCCCC/C=C/[C@@H](O)[C@@H]([NH3+])CO[C@@H]1O[C@H](CO)[C@H](O)[C@H](O)[C@H]1O

The same reaction in each source database:
- BiGG HMR_0913 (HMR 0913): Psychosine(1+); Galactosylsphingosine [lysosome] = Psychosine(1+); Galactosylsphingosine [cytosol]
- VMH HMR_0913: psychosine(1+) [cytosol] => psychosine(1+) [lysosome]
